Selenocysteinyl-tRNA(Sec) biosynthesis in Cupriavidus taiwanensis (strain DSM 17343 / BCRC 17206 / CCUG 44338 / CIP 107171 / LMG 19424 / R1) (Ralstonia taiwanensis (strain LMG 19424))

Class: Aminoacyl-tRNA biosynthesis

Sub-pathway: L-seryl-tRNA(Sec) from L-serine and tRNA(Sec)
Step 1 of 1: Serine--tRNA ligase, gene serS (RALTA_A0752), UniProt B3R376, EC 6.1.1.11
  tRNA(Ser) + L-serine + ATP = L-seryl-tRNA(Ser) + AMP + diphosphate + H(+) [RHEA:12292]
  tRNA(Sec) + L-serine + ATP = L-seryl-tRNA(Sec) + AMP + diphosphate + H(+) [RHEA:42580]
  Location: Cytoplasm
  Function: Catalyzes the attachment of serine to tRNA(Ser). Is also able to aminoacylate tRNA(Sec) with serine, to form the misacylated tRNA L-seryl-tRNA(Sec), which will be further converted into selenocysteinyl-tRNA(Sec).
  Evidence for the pathway: by sequence model
